Pyridoxine 5'-phosphate biosynthesis in Escherichia coli (strain K12 / DH10B)

Class: Cofactor biosynthesis

Sub-pathway: pyridoxine 5'-phosphate from D-erythrose 4-phosphate
Step 1 of 5: D-erythrose-4-phosphate dehydrogenase, gene epd (ECDH10B_3102), UniProt B1XEL0, EC 1.2.1.72
  D-erythrose 4-phosphate + NAD(+) + H2O = 4-phospho-D-erythronate + NADH + 2 H(+) [RHEA:12056]
  Location: Cytoplasm
  Evidence for the pathway: by sequence model
Step 2 of 5: Erythronate-4-phosphate dehydrogenase, gene pdxB (ECDH10B_2482), UniProt B1X931, EC 1.1.1.290
  4-phospho-D-erythronate + NAD(+) = (R)-3-hydroxy-2-oxo-4-phosphooxybutanoate + NADH + H(+) [RHEA:18829]
  Location: Cytoplasm
  Function: Catalyzes the oxidation of erythronate-4-phosphate to 3-hydroxy-2-oxo-4-phosphonooxybutanoate.
  Evidence for the pathway: by sequence model
Step 3 of 5: Phosphoserine aminotransferase, gene serC (ECDH10B_0977), UniProt B1X847, EC 2.6.1.52
  O-phospho-L-serine + 2-oxoglutarate = 3-phosphooxypyruvate + L-glutamate [RHEA:14329]
  4-(phosphooxy)-L-threonine + 2-oxoglutarate = (R)-3-hydroxy-2-oxo-4-phosphooxybutanoate + L-glutamate [RHEA:16573]
  Cofactors: pyridoxal 5'-phosphate
  Location: Cytoplasm
  Function: Catalyzes the reversible conversion of 3-phosphohydroxypyruvate to phosphoserine and of 3-hydroxy-2-oxo-4-phosphonooxybutanoate to phosphohydroxythreonine.
  Evidence for the pathway: by sequence model
Step 4 of 5: 4-hydroxythreonine-4-phosphate dehydrogenase, gene pdxA (ECDH10B_0053), UniProt B1XC53, EC 1.1.1.262
  4-(phosphooxy)-L-threonine + NAD(+) = 3-amino-2-oxopropyl phosphate + CO2 + NADH [RHEA:32275]
  Cofactors: Zn(2+), Mg(2+), Co(2+)
  Location: Cytoplasm
  Function: Catalyzes the NAD(P)-dependent oxidation of 4-(phosphooxy)-L-threonine (HTP) into 2-amino-3-oxo-4-(phosphooxy)butyric acid which spontaneously decarboxylates to form 3-amino-2-oxopropyl phosphate (AHAP).
  Evidence for the pathway: by sequence model
